# hsa-miR-6866-5p

Organism: Homo sapiens
Source: miRTarBase
Content: experimentally tested microRNA to target interactions; genes are those of the organism named

Weak evidence from HITS-CLIP, PMID 23313552 (2):
- CYB561 (cytochrome b561)
- WDR35 (WD repeat domain 35)

Weak evidence from HITS-CLIP, PMID 23824327 (11):
- RNF8 (ring finger protein 8)
- BLTP3B (bridge-like lipid transfer protein family member 3B)
- DNAH10OS (dynein axonemal heavy chain 10 opposite strand)
- ULBP3 (UL16 binding protein 3)
- HSPA12B (heat shock protein family A (Hsp70) member 12B)
- CASTOR2 (cytosolic arginine sensor for mTORC1 subunit 2)
- RELA (RELA proto-oncogene, NF-kB subunit)
- ZKSCAN4 (zinc finger with KRAB and SCAN domains 4)
- TTC28 (tetratricopeptide repeat domain 28)
- PRXL2A (peroxiredoxin like 2A)
- ZNF557 (zinc finger protein 557)

Weak evidence from HITS-CLIP, PMID 27418678 (1):
- NSMCE2 (NSE2 SUMO ligase component of SMC5/6 complex)

Weak evidence from PAR-CLIP, PMID 20371350 (3):
TUBB2A, FXN, ARHGDIA

Weak evidence from PAR-CLIP, PMID 21572407 (5):
PGRMC1, IREB2, COLEC12, PNRC2, SLC17A5

Weak evidence from PAR-CLIP, PMID 22012620 (3):
AGO3, COLEC10, SLC35E2A

Weak evidence from PAR-CLIP, PMID 22100165 (1):
MAP7

Weak evidence from PAR-CLIP, PMID 22291592 (1):
TRIM39

Weak evidence from PAR-CLIP, PMID 23446348 (19):
- ABCG8 (ATP binding cassette subfamily G member 8)
- BCL2L2 (BCL2 like 2)
- CASP16P (caspase 16, pseudogene)
- CEP19 (centrosomal protein 19)
- CRCP (CGRP receptor component)
- EIF1AX (eukaryotic translation initiation factor 1A X-linked)
- FBXW2 (F-box and WD repeat domain containing 2)
- GINS4 (GINS complex subunit 4)
- GPT2 (glutamic--pyruvic transaminase 2)
- HOXA10 (homeobox A10)
- HYPK (huntingtin interacting protein K)
- MED18 (mediator complex subunit 18)
- MRPL51 (mitochondrial ribosomal protein L51)
- PGPEP1 (pyroglutamyl-peptidase I)
- RAB4A (RAB4A, member RAS oncogene family)
- SERF2 (small EDRK-rich factor 2)
- SPHAR
- STOML1 (stomatin like 1)
- ZSCAN25 (zinc finger and SCAN domain containing 25)

Weak evidence from PAR-CLIP, PMID 23592263 (9):
MAP3K2, CDKN1B, UBE2G1, NCBP2, RNF126, PCNA, SRSF3, YOD1, BTG2

Weak evidence from PAR-CLIP, PMID 24398324 (1):
KRAS

Weak evidence from PAR-CLIP, PMID 26701625 (5):
TSKU, TUBB, TMEM167A, APLP2, MTMR3

Weak evidence from PAR-CLIP, PMID 27292025 (2):
JAGN1, NBPF11
